Reaction: 3-[(3aS,4S,7aS)-7a-Methyl-1,5-dioxo-octahydro-1H-inden-4-yl]propanoic acid + ATP + CoA = 3-[(3aS,4S,7aS)-7a-Methyl-1,5-dioxo-octahydro-1H-inden-4-yl]propanoyl-CoA + diphosphate + AMP
Not balanced or not checked.
Compounds:
- 3-[(3aS,4S,7aS)-7a-Methyl-1,5-dioxo-octahydro-1H-inden-4-yl]propanoic acid (MNXM1093174; biggM:hip)
- ATP (MNXM3; chebi:30616), C10H12N5O13P3, charge -4, SMILES NC1=NC=NC2=C1N=CN2[C@@H]1O[C@H](COP(=O)([O-])OP(=O)([O-])OP(=O)([O-])[O-])[C@@H](O)[C@H]1O
- CoA (MNXM727276; chebi:57287), C21H32N7O16P3S, charge -4, SMILES CC(C)(COP(=O)([O-])OP(=O)([O-])OC[C@H]1O[C@@H](N2C=NC3=C2N=CN=C3N)[C@H](O)[C@@H]1OP(=O)([O-])[O-])[C@@H](O)C(=O)NCCC(=O)NCCS
- 3-[(3aS,4S,7aS)-7a-Methyl-1,5-dioxo-octahydro-1H-inden-4-yl]propanoyl-CoA (MNXM1093175; biggM:hipcoa)
- diphosphate (MNXM11; chebi:33019), HO7P2, charge -3, SMILES [H]OP(=O)([O-])OP(=O)([O-])[O-]
- AMP (MNXM728294; chebi:456215), C10H12N5O7P, charge -2, SMILES NC1=NC=NC2=C1N=CN2[C@@H]1O[C@H](COP(=O)([O-])[O-])[C@@H](O)[C@H]1O

The same reaction in each source database:
- BiGG: AMP C10H12N5O7P + Diphosphate + 3-[(3aS,4S,7aS)-7a-Methyl-1,5-dioxo-octahydro-1H-inden-4-yl]propanoyl-CoA; = ATP C10H12N5O13P3 + Coenzyme A + 3 H+ + 3-[(3aS,4S,7aS)-7a-Methyl-1,5-dioxo-octahydro-1H-inden-4-yl]propanoic acid

Names: MNXR22341

Source identifiers: BiGG FADD3
MetaNetX MNXR157277
